TTLL5 (Homo sapiens): relations recorded in Comparative Toxicogenomics Database
Gene-to-gene relations here were derived automatically, often by joining two papers through a shared chemical. They need not mean that one gene acts on the other.

TTLL5 has its expression controlled by NOG [PMID 27188386]; PPARA [PMID 19710929].
TTLL5 has its state changed by AQP7 [PMID 11972053, 32406909]; AQP9 [PMID 11972053, 19341753, 32406909]; AS3MT [PMID 28537708, 32406909]; CTSL [PMID 23968587, 32406909]; GSTO1 [PMID 16930657, 32406909]; PNP [PMID 12928150, 19248796, 32406909]; SLCO1B1 [PMID 16479312, 32406909].
TTLL5 is affected by 4,4'-sulfonyldiphenol [PMID 31601247]; CGP 52608 [PMID 28238834]; N(alpha)-methyl-L-tryptophan [PMID 31054353]; acrolein [PMID 32699268]; aflatoxin B1 [PMID 27153756, 30157460]; all-trans-retinoic acid [PMID 33167477]; alpha-pinene [PMID 32699268]; aristolochic acid A [PMID 33212167]; arsenite(3-) [PMID 32406909]; benzo[a]pyrene [PMID 20106945, 21632981]; benzo[e]pyrene [PMID 30157460]; cadmium atom [PMID 35301059]; cyclosporin A [PMID 20106945]; dorsomorphin [PMID 27188386]; doxorubicin [PMID 29803840]; methapyrilene [PMID 30157460]; methyl methanesulfonate [PMID 23649840]; methylmercury chloride [PMID 23179753, 26272509, 27188386, 28001369]; ozone [PMID 32699268]; paracetamol [PMID 26690555]; pirinixic acid [PMID 19710929]; silicon dioxide [PMID 25895662]; testosterone [PMID 33359661]; trichostatin A [PMID 24935251, 26272509]; valproic acid [PMID 23179753].
TTLL5 is affected by volatile organic compound [PMID 32699268].
TTLL5 is in a complex with G3BP1; RORA.